Caption: PARP inhibition mechanism of action—blockade of the base excision pathway. Poly(ADP-ribose) polymerase (PARP) recognizes and binds to sites of DNA damage through its zinc-finger domains and recruits proteins involved in DNA repair through polyADP-ribose catalyzation. PARP inhibitors function by trapping PARP to sites of DNA damage and blocking the enzymatic transformation required for polyADP-ribosylation. Adapted from Tewari KS, Monk BJ, BTranslational Science,” In: The 21st Century Handbook of Clinical Ovarian Cancer, page 80. © Springer International Publishing Switzerland 2015, with permission of Springer.
Paper: New Targeted Agents in Gynecologic Cancers: Synthetic Lethality, Homologous Recombination Deficiency, and PARP Inhibitors. Fong W. Liu, et al. Curr Treat Options Oncol. ;17(3):12-12. PMC5927601, F2
Pathway figure: PARP inhibition mechanism of action—blockade of the base excision pathway
